M1145
Type: peptide

Targets:
- GAL1 receptor [GALR1] (agonist; pKi 6.2; human; PMID 19467704)
- GAL2 receptor [GALR2] (agonist, full agonist; pKi 8.2; human; PMID 19467704)
- GAL3 receptor [GALR3] (agonist; pKi 6.3; human; PMID 19467704)